Genome-scale transcriptional study of hybrid effects and regulatory divergence in an F1 hybrid Ruellia (Wild Petunias: Acanthaceae) and its parents
Genome-scale transcriptional study of hybrid effects and regulatory divergence in an F1 hybrid Ruellia (Wild Petunias: Acanthaceae) and its parents. Yongbin Zhuang, et al. BMC Plant Biol. 2017;17:15. PMC5240417, F5

A general schematic diagram of flavonoid biosynthetic, with emphasis on flavones (apigenin, luteolin, tricetin), flavonols (kaemperol, quercetin, myrcetin), and anthocyanins (pelargonidin, cyanidin, delphinidin; not shown are peonidin, malvidin, and petunidin, but peonidin is a derivative of the cyanindin pathway and malvidin and petunidin are derivatives of the delphinidin pathway). Enzymes that catalyze reactions in the Anthocyanin Biosynthetic Pathway include: ANS, anthocyanidin synthase; CHI, chalcone isomerase; CHS, chalcone synthase; DFR, dihydroflavonol 4-reductase; F3H, flavanone 3-hydroxylase; F3'H, flavonoid 3' -hydroxylase; F3'5' H, flavonoid 3',5'-hydroxylase; FLS, flavonol synthase; FNS, flavone synthase; UF3GT, UDP glucose flavonoid 3-glucosyltransferase
